Capsanthin (cpd05491) in ModelSEED biochemistry

formula C40H56O3, charge 0, mass 584.0; SMILES CC1=C(/C=C/C(C)=C/C=C/C(C)=C/C=C/C=C(C)/C=C/C=C(C)/C=C/C(=O)[C@]2(C)C[C@@H](O)CC2(C)C)C(C)(C)C[C@H](O)C1; InChIKey VYIRVAXUEZSDNC-RDJLEWNRSA-N

Synonyms: (3R,3'S,5'R)-3,3'-dihydroxy-beta,kappa-caroten-6'-one; all-trans-capsanthin

KEGG C08584; MetaCyc CAPSANTHIN; ChEBI 3375

Formed in:
- Antheraxanthin <=> Capsanthin (rxn05069, EC 5.3.99.8)
Consumed in:
- O2 + 2 H+ + Capsanthin + 2 Reduced-ferredoxins <=> H2O + capsanthin-5,6-epoxide + 2 Oxidized-ferredoxins (rxn58268)